Pathway figure: Specific mechanisms by which the gut microbiota affects cognitive functionAfter spinal cord injury, the gut microbiota changes, the adrenal function is impaired, and cortisol levels are altered
Paper: Research progress of intestinal microbiota on cognitive dysfunction after spinal cord injury. Chunping Tian, et al. iScience. 2025 Oct 17;28(10). PMC12506575, F2
Candidate Homo sapiens genes, from OCR of the figure and alias matching: BDNF, CORT, CD4, TLR4, PART1

Caption: The specific mechanisms by which the gut microbiota affects cognitive functionAfter spinal cord injury, the gut microbiota changes, the adrenal function is impaired, and cortisol levels are altered. Cortisol can bind to glucocorticoid receptors in brain regions, affecting neuronal function and, in turn, cognitive function. Second, gut microbiota dysbiosis modifies the endogenous cannabinoid system in the gut, altering the synthesis and degradation of cannabinoid receptor type 1, disrupting synaptic plasticity, and influencing cognitive function. In addition, there is a close connection between the gut microbiota and the nervous system, which can release various neurotransmitters such as acetylcholine, glutamate, and alanine. These neurotransmitters affect the excitability of synapses and thus influence cognitive function. After spinal cord injury, gut microbiota dysbiosis occurs, and the increased lipopolysaccharides (LPS) affect the secretion of interleukin-1β (IL-1β) through the TLR4/MyD88 signaling pathway, thereby generating excessive reactive oxygen species (ROS). ROS will inhibit the expression of postsynaptic density protein −95, affecting synaptic plasticity and, consequently, cognitive function. Moreover, the increase in IL-1β leads to a decrease in brain-derived neurotrophic factor (BDNF) by inhibiting the TrkB signaling pathway, and the reduction of BDNF in the brain also affects cognitive function
